# cadherin-like 24
KEGG ortholog K06814
Symbol: CDH24

## Pathways
Cadherin signaling (map04519)

## Genes in model organisms
Homo sapiens (human): CDH24
Rattus norvegicus (rat): Cdh24
